MNXR176718: intracellular membrane-associated calcium-independent phospholipase A2 gamma

Reaction: Lecithin + H2O = 2-Lysophosphatidylcholines + (9Z,12Z,15Z)-octadecatrienoate
Not balanced or not checked.
Compounds:
- Lecithin (MNXM1107699; seedM:cpd11624), C10H18NO8P*2, charge 0, SMILES [*]C(=O)OCC(COP(=O)([O-])OCC[N+](C)(C)C)OC([*])=O
- H2O (WATER; mnx:WATER), H2O, charge 0, SMILES [H]O[H]
- 2-Lysophosphatidylcholines (MNXM1108005; seedM:cpd21879), C9H19NO7P*, charge 0, SMILES [*]C(=O)OC[C@@H](O)COP(=O)([O-])OCC[N+](C)(C)C
- (9Z,12Z,15Z)-octadecatrienoate (MNXM1108303; chebi:32387), C18H29O2, charge -1, SMILES CC/C=C\C/C=C\C/C=C\CCCCCCCC(=O)[O-]
EC numbers: 3.1.1.4 (phospholipase A2)

The same reaction in each source database:
- ModelSEED rxn23708 (intracellular membrane-associated calcium-independent phospholipase A2 gamma; RXN-1501.c): H2O + Lecithin = Linolenate + 2-Lysophosphatidylcholines
- ModelSEED rxn23709 (intracellular membrane-associated calcium-independent phospholipase A2 gamma; RXN-1501.d): H2O + Lecithin = Linolenate + 2-Lysophosphatidylcholines
